SCIO-469
Mus musculus, Comparative Toxicogenomics Database, MeSH C499748

SCIO-469 results in decreased phosphorylation of protein:
- Mapk14 (PMID 16617327)

Interactions in context:
- [SCIO-469 co-treated with Bortezomib] results in increased activity of CASP3 protein (PMID 16617327)
- [SCIO-469 co-treated with Bortezomib] results in increased expression of TRP53 protein (PMID 16617327)
